It takes two to tango – molecular links between plant immunity and brassinosteroid signalling
It takes two to tango – molecular links between plant immunity and brassinosteroid signalling. Fausto Andres Ortiz-Morea, et al. J Cell Sci. 2020 Nov 15;133(22):jcs246728. PMC7710013, F3

Intracellular crosstalk between brassinosteroid signalling and plant immunity. BAK1, BIK1, BSK1 and BSU1 are signalling components of both the BR–BRI1 and flg22–FLS2 ligand–receptor pairs. BR binding to BRI1 and BAK1 results in release of BIK1 from BRI1 and activation of the BRI1–BAK1 complex. BSK1 and CDG1 are activated through phosphorylation by the receptor complex. BSK1 or CDG1 activates BSU1, which, in turn, inactivates BIN2 by dephosphorylation and proteasomal degradation mediated by the F-box protein KIB1, allowing the dephosphorylated BZR1 and BES1 to enter the nucleus and induce BR-dependent gene expression, which modulates growth and development. After flg22 recognition, FLS2 and BAK1 bind and activate BIK1 and BSK1 through phosphorylation. Phosphorylated BIK1 dissociates from the FLS2–BAK1 complex and activates the respiratory burst oxidase protein D (RBOH), leading to a burst in ROS production, whereas BSK1 triggers downstream MAPK components. Notably, the MAPK pathway, which is mediated by MAPKKK3 or MAPKKK5 (MAPKKK3/5) during plant immunity, antagonizes the stomata developmental pathway that is mediated by YDA by competing for the downstream MAPK kinases (MKKs) upon BR perception. BZR1 and BES1 might play distinct roles in plant immunity. BR-activated BZR1 negatively affects immunity-related gene expression, directly, through HBI1 or in association with the WRKY transcription factor WRKY40. BZR1 also functions as a positive regulator of JA-activated defence genes that are associated with defence responses against insects and necrotrophic pathogens. In contrast, BES1, a direct substrate of MPK6, plays a positive role in microbe-associated molecular patterns (MAMP)-induced gene expression and antagonizes jasmonic acid (JA)-mediated plant defence responses. MAMP-triggered defence reduces the expression of the HBI1 gene and the BR biosynthetic genes. P circled in orange and green indicates phosphorylation events triggered by BR and flg22, respectively, and circled Ub denotes ubiquitylation. For convenience, not all known signalling components are shown. This figure was created with BioRender.

Text mining of the figure suggests these Homo sapiens genes: BAK1, BIN2
